MNXR171310: reaction in the MetaNetX namespace

Reaction: holo-[peptidyl-carrier protein] + ATP + 4-amino-L-phenylalanine = 4-amino-L-phenylalanyl-[peptidyl-carrier protein] + diphosphate + AMP
Not balanced or not checked.
Compounds:
- holo-[peptidyl-carrier protein] (MNXM1090317; rheaG:11480)
- ATP (MNXM3; chebi:30616), C10H12N5O13P3, charge -4, SMILES NC1=NC=NC2=C1N=CN2[C@@H]1O[C@H](COP(=O)([O-])OP(=O)([O-])OP(=O)([O-])[O-])[C@@H](O)[C@H]1O
- 4-amino-L-phenylalanine (MNXM735045; chebi:143072), C9H12N2O2, charge 0, SMILES NC1=CC=C(C[C@H]([NH3+])C(=O)[O-])C=C1
- 4-amino-L-phenylalanyl-[peptidyl-carrier protein] (MNXM1091052; rheaG:15237)
- diphosphate (MNXM11; chebi:33019), HO7P2, charge -3, SMILES [H]OP(=O)([O-])OP(=O)([O-])[O-]
- AMP (MNXM728294; chebi:456215), C10H12N5O7P, charge -2, SMILES NC1=NC=NC2=C1N=CN2[C@@H]1O[C@H](COP(=O)([O-])[O-])[C@@H](O)[C@H]1O

The same reaction in each source database:
- Rhea 59436: 4-amino-L-phenylalanine + holo-[peptidyl-carrier protein] + ATP = 4-amino-L-phenylalanyl-[peptidyl-carrier protein] + AMP + diphosphate
